Type: protein
Organism: Homo sapiens

Targets:
1. [this protein] up-regulates the activity of PPP3CA (indirect). PMID 27383564
2. [this protein] up-regulates the quantity of calcium(2+) (small molecule) by relocalization. PMID 12032305

Regulator: TRPC6
Identifier: Q9Y210
Protein name: Short transient receptor potential channel 6